SPAST gain-of-function mutation
KEGG variant 6683v2, Homo sapiens
Type: Gain of function
Gene: SPAST  spastin

Variations
* mutations; OmimVar: 604277

Networks
* Cytoskeleton in neurons (nt06541)

Diseases
* Hereditary spastic paraplegia (H00266)

References
* Liu Q et al. Molecular and cellular mechanisms of spastin in neural development and disease (Review). Int J Mol Med 48:218 (2021) doi:10.3892/ijmm.2021.5051
* Qiang L et al. Hereditary spastic paraplegia: gain-of-function mechanisms revealed by new transgenic mouse. Hum Mol Genet 28:1136-1152 (2019) doi:10.1093/hmg/ddy419
